PRPF19 (PRP19/PSO4 pre-mRNA processing factor 19 homolog (S. cerevisiae))
Signalling relations curated in SPIKE. Organism: Homo sapiens.

- Interacts with: TSC22D1 (Y2H) [PMID 17145710, 17353931]; YWHAG (Y2H) [PMID 15324660, 17145710]; IKBKE (Y2H) [PMID 17145710, 17353931]; PLRG1 (Y2H) [PMID 17145710, 17353931]; MED29 (Y2H) [PMID 17145710]; EXOC7 (IP) [PMID 16189514]; DBP [PMID 15140983]; SF3A2 [PMID 17332742]